1,2-Benzoquinone monoimine (cpd17626) in ModelSEED biochemistry

formula C6H5NO, charge 0; SMILES N=C1C=CC=CC1=O; InChIKey PEARLFKWERPXDA-UHFFFAOYSA-N

Synonyms: 6-Iminocyclohexa-2,4-dienone; 6-iminocyclohexa-2,4-dien-1-one

KEGG C17500; MetaCyc CPD-14152

Formed in:
- O2 + 2 o-Aminophenol => 2 H2O + 2 1,2-Benzoquinone monoimine (rxn14084, EC 1.10.3.4)
- 2 H+ + Isophenoxazine => 2 1,2-Benzoquinone monoimine (rxn14105, EC 1.10.3.4)
- 2 O2 + 4 o-Aminophenol => 4 H2O + 4 1,2-Benzoquinone monoimine (rxn43275)
Consumed in:
- 2 1,2-Benzoquinone monoimine + Acceptor <=> Isophenoxazine + Donor-H2 (rxn23429)
- A + 2 1,2-Benzoquinone monoimine <=> Isophenoxazine + AH2 (rxn39920)
- O2 + 4 1,2-Benzoquinone monoimine => 2 H2O + 2 Isophenoxazine (rxn43033)